ALG5 (SGD:S000006148)
Organism: Saccharomyces cerevisiae S288C
Type: Gene Ontology causal activity model

Annotated activities:
- ALG5 has dolichyl-phosphate beta-glucosyltransferase activity [direct assay: PMID 8076653]
- ALG5 acts in protein N-linked glycosylation [author statement supported by traceable reference: PMID 8076653]
Other statements:
- ALG5 (located in endoplasmic reticulum membrane) [direct assay: PMID 9560251]